colanic acid (cpd25977) in ModelSEED biochemistry

Synonyms: a colanic acid; an M antigen

MetaCyc CPD0-1099

Formed in:
- UDP-galactose + UDPglucuronate + GUANOSINE_DIPHOSPHATE_FUCOSE + UDP-GLUCOSE <=> colanic acid (rxn28712)
Consumed in:
- colanic acid + lipid A-core <=> MLPS (rxn26303)